Pathway figure: COVID-19 and the potential of Janus family kinase (JAK) pathway inhibition: A novel treatment strategy
Paper: COVID-19 and the potential of Janus family kinase (JAK) pathway inhibition: A novel treatment strategy. Mansoor Khaledi, et al. Front Med (Lausanne). 2022;9:961027. PMC9469902, F4
Automatic matches of the figure's words to Homo sapiens gene names (unchecked): STAT3, SOCS1, SOCS3, SOS1, GRB2, GAB1
Automatic matches of the figure's words to Mus musculus gene names (unchecked): Stat3, Socs1, Socs3, Sos1, Grb2, Gab1, ras

Caption: IL-6 signaling pathways. IL-6 requires two receptors, the IL-6R and the gp130, to begin signaling. IL-6 (classic signaling) binds to either fluid- or membrane-bound IL-6R (SIL-6R, trans-signaling). In two modalities of IL-6R signaling, a hexamer complex with gp130 is formed. The JAK–MAPK route and the JAK–STAT3 pathway are both used by IL-6 to transfer signaling. JAK kinases phosphorylate tyrosine in the cytoplasmic region of gp130, which promotes STAT3 phosphorylation and causes homodimerization, which works as a transcription factor in the nucleus.
